MNXR201665: reaction in the MetaNetX namespace

Reaction: 2-oxoglutarate (MNXM1368744) + trihazone A (MNXM1377023) + H(+) (MNXM1) + O2 (MNXM735438) = trihazone D (MNXM1377024) + 2 CO2 (MNXM13) + succinate (MNXM25) + H2O (WATER)
Mass and charge balanced.

The same reaction in each source database:
- Rhea 72019: trihazone A + 2-oxoglutarate + O2 + H(+) = trihazone D + succinate + 2 CO2 + H2O
